# Enarodustat (JAN)
KEGG drug D11523
Also called: Enaroy (TN)

Properties
  Formula: C17H16N4O4
  Exact mass: 340.1172
  Mol weight: 340.33

Efficacy
  Anti-anemic, Hypoxia inducible factor-prolyl hydroxylase (HIF-PH) inhibitor

Targets
  EGLN (HPH)

Pathways of the targets
  HIF-1 signaling pathway (hsa04066)

Classification
  Therapeutic category of drugs in Japan > 3  Agents affecting metabolism > 39  Other agents affecting metabolism > 399  Miscellaneous > 3999  Others
  Target-based classification of drugs > Enzymes > Oxidoreductases (EC1) > HIF hydroxylase > EGLN (HPH)
  New drug approvals in Japan [br08318.html] > Drugs with new active ingredients
  New drug approvals in the USA, Europe and Japan [br08328.html] > Approval dates by FDA, EMA and PMDA

Comment
  Therapeutic category: 3999
  Product: D11523<JP>

Cross-references
  CAS: 1262132-81-9
  PubChem: 384585499
